Foscarnet (cpd03874) in ModelSEED biochemistry

formula CO5P, charge -3, mass 123.0; SMILES O=C([O-])P(=O)([O-])[O-]; InChIKey ZJAOAACCNHFJAH-UHFFFAOYSA-K

Synonyms: Foscarmet; Phosphonoformate; hydroxy(oxido)oxo-lambda(5)-phosphanecarboxylate; phosphonoformate

KEGG C06456; MetaCyc CPD-11735; ChEBI 91254

Formed in:
- Hydroxymethylphosphonate => Foscarnet (rxn03521)
- Bialaphos => Foscarnet (rxn03522)
- Formylphosphonate => Foscarnet (rxn15830)
- H2O + H+ + Formylphosphonate + Acceptor <=> Foscarnet + Donor-H2 (rxn21147)
- CO2 + Phosphonate => 2 H+ + Foscarnet (rxn45174)
- H2O + NADP + Formylphosphonate <=> NADPH + 2 H+ + Foscarnet (rxn45796)
Consumed in:
- CTP + H+ + Foscarnet <=> PPi + Phosphonoformyl-CMP (rxn14100, EC 2.7.7.93)